4-Chloroacetophenone <=> 4-Chlorobenzaldehyde + CO2
KEGG reaction R05344

Equation
4-Chloroacetophenone <=> 4-Chlorobenzaldehyde + CO2

Compounds
- CO2 (C00011, CO2)
- 4-Chloroacetophenone (C06647, C8H7ClO)
- 4-Chlorobenzaldehyde (C06648, C7H5ClO)

Substrate-product pairs
- 4-Chloroacetophenone / 4-Chlorobenzaldehyde (RC02008)

Comment
- incomplete reaction
- multi-step reaction (oxidation and decarboxylation)
